MNXR107212: 2-deoxyuridine,2-oxoglutarate:oxygen oxidoreductase (2'-hydroxylating)

Reaction: uridine (MNXM1103104) + CO2 (MNXM13) + succinate (MNXM25) = 2-oxoglutarate (MNXM1368744) + 2'-deoxyuridine (MNXM492) + O2 (MNXM735438)
Mass and charge balanced.
Compounds:
- uridine (MNXM1103104; chebi:16704), C9H12N2O6, charge 0, SMILES O=C1C=CN([C@@H]2O[C@H](CO)[C@@H](O)[C@H]2O)C(=O)N1
- CO2 (MNXM13; chebi:16526), CO2, charge 0, SMILES O=C=O
- succinate (MNXM25; chebi:30031), C4H4O4, charge -2, SMILES O=C([O-])CCC(=O)[O-]
- 2-oxoglutarate (MNXM1368744; chebi:16810), C5H4O5, charge -2, SMILES O=C([O-])CCC(=O)C(=O)[O-]
- 2'-deoxyuridine (MNXM492; chebi:16450), C9H12N2O5, charge 0, SMILES O=C1C=CN([C@H]2C[C@H](O)[C@@H](CO)O2)C(=O)N1
- O2 (MNXM735438; chebi:15379), O2, charge 0, SMILES O=O
EC numbers: 1.14.11.3 (pyrimidine-deoxynucleoside 2'-dioxygenase)

The same reaction in each source database:
- KEGG R01879 (2-deoxyuridine,2-oxoglutarate:oxygen oxidoreductase (2'-hydroxylating)): Deoxyuridine + 2-Oxoglutarate + Oxygen <=> Uridine + Succinate + CO2
- MetaCyc 1.14.11.3-RXN: 2'-deoxyuridine + 2-oxoglutarate + dioxygen => uridine + succinate + CO2
- Rhea 21076: 2'-deoxyuridine + 2-oxoglutarate + O2 = uridine + succinate + CO2
- ModelSEED rxn01369 (2-Deoxyuridine,2-oxoglutarate:oxygen oxidoreductase (2'-hydroxylating); (2'-hydroxylating); 2'-deoxyuridine,2-oxoglutarate:oxygen oxidoreductase (2'-hydroxylating); 2-Deoxyuridine,2-oxoglutarate:oxygen oxidoreductase; R01879; deoxyuridine 2'-dioxygenase; deoxyuridine 2'-hydroxylase; pyrimidine deoxyribonucleoside 2'-hydroxylase; pyrimidine-deoxynucleoside 2'-dioxygenase; thymidine 2'-dioxygenase; thymidine 2'-hydroxylase; thymidine 2-oxoglutarate dioxygenase; thymidine dioxygenase): O2 + 2-Oxoglutarate + Deoxyuridine = CO2 + Succinate + Uridine
